XL147
Rattus norvegicus, Comparative Toxicogenomics Database, MeSH C581157

Effects on cell and tissue processes:
- XL147 affects regulation of cellular response to drug, in Microsomes, Liver (PMID 38401715)
- [XL147 affects regulation of cellular response to drug] which results in decreased metabolism of Ticagrelor, in Microsomes, Liver (PMID 38401715)
- [[XL147 affects regulation of cellular response to drug] which results in decreased metabolism of Ticagrelor] which results in decreased abundance of AR C124910XX, in Microsomes, Liver (PMID 38401715)
